# References for The NPPDP-binding Protein, LSM12 (LSM12) Family (TC 8.A.243)

Gunaratne, G.S., E. Brailoiu, S. He, E.M. Unterwald, S. Patel, J.T. Slama, T.F. Walseth, and J.S. Marchant. (2021). Essential requirement for JPT2 in NAADP-evoked Ca signaling. Sci Signal 14:.
Roggenkamp, H.G., I. Khansahib, L.C. Hernandez C, Y. Zhang, D. Lodygin, A. Krüger, F. Gu, F. Möckl, A. Löhndorf, V. Wolters, D. Woike, A. Rosche, A. Bauche, D. Schetelig, R. Werner, H. Schlüter, A.V. Failla, C. Meier, R. Fliegert, T.F. Walseth, A. Flügel, B.P. Diercks, and A.H. Guse. (2021). HN1L/JPT2: A signaling protein that connects NAADP generation to Ca microdomain formation. Sci Signal 14:.